Category: Synaptic cell membrane
Organism: Homo sapiens
Source: UniProt location, location

Members (20):
1. CHRNA10, CHRNA2, CHRNA3, CHRNA4, CHRNA5, CHRNA6, CHRNA9, CHRNB2, CHRNB3, CHRNB4, CSPG5, DGKI, GRIN1, KCNK1, NINJ1, NLGN1, SLC1A7, SLC6A7, SLC9A5, SORCS3